Curated chemical-gene interactions, Comparative Toxicogenomics Database (part 11 of 18)
Organism: Homo sapiens

- SHH protein inhibits the reaction [[Oxygen deficiency co-treated with the compound deficiency] results in increased apoptotic process], in Kidney Tubules, Epithelial Cells, Cells, Cultured (PMID 27481074)
- Simvastatin inhibits the reaction [the compound results in increased apoptotic process], in Lens, Crystalline, Epithelial Cells, Cells, Cultured (PMID 19816600)
- spiraeoside inhibits the reaction [the compound results in increased apoptotic process], in Myocytes, Cardiac, Cell Line, Transformed (PMID 32602595)
- TAOK1 mRNA alternative form affects the reaction [the compound results in increased apoptotic process], in Kidney Tubules, Proximal, Cell Line (PMID 38124441)
- teriflunomide inhibits the reaction [the compound results in increased apoptotic process], in Podocytes, Cell Line (PMID 21600180)
- [Tretinoin co-treated with the compound] results in increased apoptotic process, in HL-60 Cells (PMID 9448740)
- Wortmannin inhibits the reaction [Rosiglitazone inhibits the reaction [the compound results in increased apoptotic process]], in Umbilical Veins, Endothelial Cells, Cell Line (PMID 19767878)
- Fusaric Acid inhibits the reaction [[the compound results in increased glycolytic process] which results in increased ATP biosynthetic process], in Hep G2 Cells, Intracellular Space (PMID 31654802)
- the compound deficiency results in decreased ATP biosynthetic process, in HEK293 Cells (PMID 12531891)
- the compound deficiency results in decreased ATP biosynthetic process, in HT29 Cells, Mitochondria (PMID 28087461)
- [the compound deficiency results in decreased ATP biosynthetic process] which results in decreased activity of KCNH2 protein, in HEK293 Cells (PMID 12531891)
- the compound deficiency results in increased ATP biosynthetic process, in HT29 Cells, Cytosol (PMID 28087461)
- [the compound results in increased glycolytic process] which results in increased ATP biosynthetic process, in Hep G2 Cells, Intracellular Space (PMID 31654802)
- oligomycin A affects the reaction [[the compound results in increased glycolytic process] which results in increased ATP biosynthetic process], in Hep G2 Cells, Intracellular Space (PMID 31654802)
- [pyrachlostrobin co-treated with INS protein co-treated with 1-Methyl-3-isobutylxanthine co-treated with the compound] results in decreased ATP biosynthetic process, in 3T3-L1 Cells (PMID 29127035)
- [4-Quinolones analog co-treated with the compound deficiency] results in increased ATP metabolic process, in Mammary Glands, Human, Cell Line, Tumor (PMID 31022492)
- [[4-Quinolones analog co-treated with the compound deficiency] results in increased ATP metabolic process] which results in decreased abundance of Adenosine Triphosphate, in Mammary Glands, Human, Cell Line, Tumor (PMID 31022492)
- [the compound co-treated with Palmitic Acid] affects ATP metabolic process, in Kidney Tubules, Proximal, Cell Line, Transformed (PMID 39265716)
- [[the compound co-treated with Palmitic Acid] affects ATP metabolic process] which results in decreased abundance of Adenosine Triphosphate, in Kidney Tubules, Proximal, Cell Line, Transformed (PMID 39265716)
- the compound inhibits the reaction [[antimycin affects ATP metabolic process] which results in decreased abundance of Adenosine Triphosphate], in Pluripotent Stem Cells, Myocytes, Cardiac (PMID 39971086)
- the compound inhibits the reaction [[Oligomycins affects ATP metabolic process] which results in decreased abundance of Adenosine Triphosphate], in Pluripotent Stem Cells, Myocytes, Cardiac (PMID 39971086)
- [osteum co-treated with Palmitic Acid co-treated with the compound co-treated with INS protein co-treated with TNF protein co-treated with IL1B protein co-treated with TNF protein] affects ATP metabolic process, in Foreskin, Stem Cells, Hepatocytes, Cells, Cultured (PMID 32613381)
- [[osteum co-treated with Palmitic Acid co-treated with the compound co-treated with INS protein co-treated with TNF protein co-treated with IL1B protein co-treated with TNF protein] affects ATP metabolic process] which results in increased abundance of Adenosine Triphosphate, in Foreskin, Stem Cells, Hepatocytes, Cells, Cultured (PMID 32613381)
- PPARGC1A protein affects the reaction [[[the compound co-treated with Palmitic Acid] affects ATP metabolic process] which results in decreased abundance of Adenosine Triphosphate], in Kidney Tubules, Proximal, Cell Line, Transformed (PMID 39265716)
- TERT protein inhibits the reaction [[[the compound co-treated with Palmitic Acid] affects ATP metabolic process] which results in decreased abundance of Adenosine Triphosphate], in Kidney Tubules, Proximal, Cell Line, Transformed (PMID 39265716)
- the compound deficiency results in increased autophagosome assembly, in MCF-7 Cells (PMID 29649567)
- the compound deficiency results in increased autophagosome assembly, in Breast, Cell Line, Tumor (PMID 29649567)
- the compound deficiency results in increased autophagy, in MCF-7 Cells (PMID 29649567)
- the compound deficiency results in increased autophagy, in Breast, Cell Line, Tumor (PMID 29649567)
- Melatonin inhibits the reaction [[Oxygen deficiency co-treated with the compound deficiency] results in increased autophagy], in Endothelial Cells, Cell Line (PMID 21392095)
- NOS3 protein affects the reaction [[Oxygen deficiency co-treated with the compound deficiency] results in increased autophagy], in Endothelial Cells, Cell Line (PMID 21392095)
- [Oxygen deficiency co-treated with the compound deficiency] results in increased autophagy, in Endothelial Cells, Cell Line (PMID 21392095)
- PCP4 protein inhibits the reaction [[Oxygen deficiency co-treated with the compound deficiency] results in increased autophagy], in Endothelial Cells, Cell Line (PMID 21392095)
- Peroxynitrous Acid affects the reaction [[Oxygen deficiency co-treated with the compound deficiency] results in increased autophagy], in Endothelial Cells, Cell Line (PMID 21392095)
- CAPN10 protein affects the reaction [[Deoxyglucose results in increased abundance of the compound] which results in decreased calcium-dependent cysteine-type endopeptidase activity], in Jurkat Cells (PMID 31398423)
- [Deoxyglucose results in increased abundance of the compound] which results in decreased calcium-dependent cysteine-type endopeptidase activity, in Jurkat Cells (PMID 31398423)
- the compound inhibits the reaction [[KCNMA1 protein binds to KCNMB1 protein] which results in increased calcium-mediated signaling], in HEK293 Cells (PMID 21413024)
- NS 1619 inhibits the reaction [the compound inhibits the reaction [[KCNMA1 protein binds to KCNMB1 protein] which results in increased calcium-mediated signaling]], in HEK293 Cells (PMID 21413024)
- Tamoxifen inhibits the reaction [the compound inhibits the reaction [[KCNMA1 protein binds to KCNMB1 protein] which results in increased calcium-mediated signaling]], in HEK293 Cells (PMID 21413024)
- the compound results in decreased cAMP-dependent protein kinase activity, in Hep G2 Cells (PMID 21031461)
- N-(oxo-5,6-dihydrophenanthridin-2-yl)-N,N-dimethylacetamide hydrochloride inhibits the reaction [the compound results in decreased cAMP-dependent protein kinase activity], in Hep G2 Cells (PMID 21031461)
- [[Melatonin co-treated with ortho-topolin riboside] affects carbohydrate metabolic process] which affects the abundance of the compound, in Lung, Cell Line, Tumor (PMID 38325522)
- [[Melatonin co-treated with ortho-topolin riboside] affects carbohydrate metabolic process] which results in decreased abundance of the compound, in A549 Cells (PMID 38325522)
- [ortho-topolin riboside affects carbohydrate metabolic process] which results in decreased abundance of the compound, in Lung, Cell Line, Tumor (PMID 35066937, 38325522)
- [ortho-topolin riboside affects carbohydrate metabolic process] which results in decreased abundance of the compound, in Lung, Cell Line (PMID 35066937)
- [ortho-topolin riboside affects carbohydrate metabolic process] which results in decreased abundance of the compound, in A549 Cells (PMID 35066937)
- apigenin-6,8-di-C-glycopyranoside inhibits the reaction [the compound results in increased cell adhesion], in Human Umbilical Vein Endothelial Cells, Monocytes (PMID 26766560)
- the compound results in increased cell adhesion, in Human Umbilical Vein Endothelial Cells, Monocytes (PMID 26766560)
- scolymoside inhibits the reaction [the compound results in increased cell adhesion], in Human Umbilical Vein Endothelial Cells, Monocytes (PMID 26766560)
- aspalathin inhibits the reaction [the compound results in increased cell-cell adhesion], in Human Umbilical Vein Endothelial Cells (PMID 25338943)
- the compound results in increased cell-cell adhesion, in Human Umbilical Vein Endothelial Cells (PMID 25338943)
- nothofagin inhibits the reaction [the compound results in increased cell-cell adhesion], in Human Umbilical Vein Endothelial Cells (PMID 25338943)
- [Bupivacaine results in increased susceptibility to the compound] which results in increased cell death, in Neurons, Cell Line, Tumor (PMID 34060177)
- Gliclazide inhibits the reaction [the compound results in increased cell death], in Cells, Cultured, Umbilical Veins, Endothelial Cells (PMID 18088078)
- [the compound co-treated with 3-(4-chloro-3-nitrolphenyl)-1,2,3-oxadiazolium-5-olate] results in increased cell death, in Hep G2 Cells (PMID 27417255)
- the compound deficiency inhibits the reaction [SNCA protein mutant form promotes the reaction [Paraquat results in increased cell death]], in Dopaminergic Neurons, Cell Line, Transformed (PMID 27324791)
- the compound deficiency inhibits the reaction [SNCA protein promotes the reaction [Paraquat results in increased cell death]], in Dopaminergic Neurons, Cell Line, Transformed (PMID 27324791)
- the compound inhibits the reaction [tert-Butylhydroperoxide results in increased cell death], in U937 Cells (PMID 10486581)
- the compound results in increased cell death, in Cells, Cultured, Umbilical Veins, Endothelial Cells (PMID 18088078)
- HRAS protein promotes the reaction [the compound deficiency results in increased cell death], in NIH 3T3 Cells (PMID 19923925)
- manganese(III)-tetrakis(4-benzoic acid)porphyrin inhibits the reaction [the compound results in increased cell death], in Cells, Cultured, Umbilical Veins, Endothelial Cells (PMID 18088078)
- [[Oxygen deficiency co-treated with the compound deficiency] co-treated with Oxygen] results in increased cell death, in Neurons, Cell Line, Tumor (PMID 25972164)
- [Oxygen deficiency co-treated with the compound deficiency] results in increased cell death, in Neurons, Cell Line, Tumor (PMID 12614479)
- [Oxygen deficiency co-treated with the compound deficiency] results in increased cell death, in Brain, Endothelial Cells, Cell Line, Transformed (PMID 28400208)
- [U 0126 co-treated with waixenicin A] inhibits the reaction [[Bupivacaine results in increased susceptibility to the compound] which results in increased cell death], in Neurons, Cell Line, Tumor (PMID 34060177)
- U 0126 inhibits the reaction [[Bupivacaine results in increased susceptibility to the compound] which results in increased cell death], in Neurons, Cell Line, Tumor (PMID 34060177)
- waixenicin A inhibits the reaction [[Bupivacaine results in increased susceptibility to the compound] which results in increased cell death], in Neurons, Cell Line, Tumor (PMID 34060177)
- the compound deficiency affects the reaction [C1QBP protein affects cell growth], in Skin, Cell Line, Tumor (PMID 20100866)
- the compound results in increased cell migration, in Blood Vessels, Myocytes, Smooth Muscle (PMID 33283391)
- MIR217 mRNA inhibits the reaction [the compound results in increased cell migration], in Blood Vessels, Myocytes, Smooth Muscle (PMID 33283391)
- 2,3-bis(4-hydroxyphenyl)-propionitrile inhibits the reaction [4,4',4''-(4-propyl-((1)H)-pyrazole-1,3,5-triyl) tris-phenol inhibits the reaction [the compound results in increased cell population proliferation]], in Aorta, Muscle, Smooth, Vascular, Cells, Cultured (PMID 20962025)
- 4,4',4''-(4-propyl-((1)H)-pyrazole-1,3,5-triyl) tris-phenol inhibits the reaction [the compound results in increased cell population proliferation], in Aorta, Muscle, Smooth, Vascular, Cells, Cultured (PMID 20962025)
- Cilostazol inhibits the reaction [the compound results in increased cell population proliferation], in Muscle, Smooth, Vascular, Cells, Cultured (PMID 15723965)
- EPO protein inhibits the reaction [the compound results in decreased cell population proliferation], in Bicuspid, Periodontal Ligament, Stem Cells, Cells, Cultured (PMID 30894315)
- EUK-134 inhibits the reaction [the compound results in increased cell population proliferation], in Aorta, Muscle, Smooth, Vascular, Cells, Cultured (PMID 20962025)
- Fulvestrant inhibits the reaction [4,4',4''-(4-propyl-((1)H)-pyrazole-1,3,5-triyl) tris-phenol inhibits the reaction [the compound results in increased cell population proliferation]], in Aorta, Muscle, Smooth, Vascular, Cells, Cultured (PMID 20962025)
- [the compound co-treated with 3-(4-chloro-3-nitrolphenyl)-1,2,3-oxadiazolium-5-olate] results in decreased cell population proliferation, in Hep G2 Cells (PMID 27417255)
- the compound inhibits the reaction [[KCNMA1 protein binds to KCNMB1 protein] which results in decreased cell population proliferation], in HEK293 Cells (PMID 21413024)
- the compound results in decreased cell population proliferation, in Human Umbilical Vein Endothelial Cells (PMID 17313857)
- the compound results in decreased cell population proliferation, in Adipose Tissue, Mesenchymal Stem Cells (PMID 27049278)
- the compound results in decreased cell population proliferation, in Bicuspid, Periodontal Ligament, Stem Cells, Cells, Cultured (PMID 30894315)
- the compound results in decreased cell population proliferation, in Kidney, Cell Line (PMID 38483099)
- the compound results in decreased cell population proliferation, in Kidney Tubules, Proximal, Cell Line (PMID 38124441)
- the compound results in increased cell population proliferation, in Mesangial Cells, Cells, Cultured (PMID 18057711)
- the compound results in increased cell population proliferation, in Muscle, Smooth, Vascular, Cells, Cultured (PMID 15723965)
- the compound results in increased cell population proliferation, in Breast, Cell Line, Tumor (PMID 23690508, 27566995, 39613055)
- the compound results in increased cell population proliferation, in Aorta, Muscle, Smooth, Vascular, Cells, Cultured (PMID 20962025)
- the compound results in increased cell population proliferation, in HEK293 Cells (PMID 21413024)
- the compound results in increased cell population proliferation, in MCF-7 Cells (PMID 27566995)
- Heparin analog inhibits the reaction [the compound results in increased cell population proliferation], in Mesangial Cells (PMID 18057711)
- MIR142 affects the reaction [TAOK1 mRNA alternative form affects the reaction [the compound results in decreased cell population proliferation]], in Kidney Tubules, Proximal, Cell Line (PMID 38124441)
- MIR142 inhibits the reaction [the compound results in decreased cell population proliferation], in Kidney Tubules, Proximal, Cell Line (PMID 38124441)
- NS 1619 inhibits the reaction [the compound inhibits the reaction [[KCNMA1 protein binds to KCNMB1 protein] which results in decreased cell population proliferation]], in HEK293 Cells (PMID 21413024)
- [NUPR1 results in increased cell population proliferation] which results in decreased abundance of the compound, in Islets of Langerhans, Cells, Cultured (PMID 16822955)
- [pyrachlostrobin co-treated with INS protein co-treated with 1-Methyl-3-isobutylxanthine co-treated with the compound] results in increased cell population proliferation, in 3T3-L1 Cells (PMID 29127035)
- Resveratrol inhibits the reaction [the compound results in decreased cell population proliferation], in Adipose Tissue, Mesenchymal Stem Cells (PMID 27049278)
- [Rosiglitazone co-treated with INS protein co-treated with 1-Methyl-3-isobutylxanthine co-treated with the compound] results in increased cell population proliferation, in 3T3-L1 Cells (PMID 29127035)
- SOX6 protein inhibits the reaction [MIR142 inhibits the reaction [the compound results in decreased cell population proliferation]], in Kidney Tubules, Proximal, Cell Line (PMID 38124441)
- Tamoxifen inhibits the reaction [the compound inhibits the reaction [[KCNMA1 protein binds to KCNMB1 protein] which results in decreased cell population proliferation]], in HEK293 Cells (PMID 21413024)
- TAOK1 mRNA alternative form affects the reaction [the compound results in decreased cell population proliferation], in Kidney Tubules, Proximal, Cell Line (PMID 38124441)
- U 0126 inhibits the reaction [the compound results in increased cell population proliferation], in Aorta, Muscle, Smooth, Vascular, Cells, Cultured (PMID 20962025)
- 4-Nitroquinoline-1-oxide promotes the reaction [the compound results in decreased cell redox homeostasis], in Hep G2 Cells (PMID 32942007)
- 4-Nitroquinoline-1-oxide promotes the reaction [[the compound results in decreased cell redox homeostasis] which results in decreased abundance of Sulfhydryl Compounds], in Hep G2 Cells (PMID 32942007)
- [4-Nitroquinoline-1-oxide results in increased susceptibility to the compound] which affects cell redox homeostasis, in Liver, Hepatocytes, Cell Line, Tumor (PMID 32942007)
- [[4-Nitroquinoline-1-oxide results in increased susceptibility to the compound] which affects cell redox homeostasis] which results in increased abundance of Sulfhydryl Compounds, in Liver, Hepatocytes, Cell Line, Tumor (PMID 32942007)
- the compound results in decreased cell redox homeostasis, in Hep G2 Cells (PMID 32942007)
- [the compound results in decreased cell redox homeostasis] which results in decreased abundance of Sulfhydryl Compounds, in Hep G2 Cells (PMID 32942007)
- [INS protein co-treated with the compound] results in decreased cell redox homeostasis, in Neural Stem Cells, Cell Line, Tumor (PMID 28951307)
- Kynurenic Acid inhibits the reaction [[INS protein co-treated with the compound] results in decreased cell redox homeostasis], in Neural Stem Cells, Cell Line, Tumor (PMID 28951307)
- Dantrolene inhibits the reaction [the compound promotes the reaction [Bupivacaine affects cellular calcium ion homeostasis]], in Neurons, Cell Line, Tumor (PMID 34060177)
- the compound affects cellular calcium ion homeostasis, in Pancreas, Cell Line, Tumor (PMID 33992720)
- [the compound affects cellular calcium ion homeostasis] which results in decreased abundance of Calcium, in Pancreas, Cell Line, Tumor, Cytoplasm (PMID 33992720)
- the compound promotes the reaction [Bupivacaine affects cellular calcium ion homeostasis], in Neurons, Cell Line, Tumor (PMID 34060177)
- waixenicin A inhibits the reaction [the compound promotes the reaction [Bupivacaine affects cellular calcium ion homeostasis]], in Neurons, Cell Line, Tumor (PMID 34060177)
- [chromium hexavalent ion affects cellular glucose homeostasis] which results in decreased export of the compound, in A549 Cells, Extracellular Fluid (PMID 38992767)
- cobaltous chloride inhibits the reaction [Valproic Acid inhibits the reaction [[Colforsin affects cellular glucose homeostasis] which results in increased abundance of the compound]], in Placenta, Cell Line, Tumor (PMID 38296531)
- cobaltous chloride inhibits the reaction [Valproic Acid inhibits the reaction [[[Colforsin affects cellular glucose homeostasis] which results in increased glucose import] which results in increased import of the compound]], in Placenta, Cell Line, Tumor (PMID 38296531)
- [Colforsin affects cellular glucose homeostasis] which results in increased abundance of the compound, in Placenta, Cell Line, Tumor (PMID 38296531)
- [[Colforsin affects cellular glucose homeostasis] which results in increased glucose import] which results in increased import of the compound, in Placenta, Cell Line, Tumor (PMID 38296531)
- [MPC1 protein affects cellular glucose homeostasis] which results in increased export of the compound, in A549 Cells, Extracellular Fluid (PMID 38992767)
- MPC1 protein inhibits the reaction [[chromium hexavalent ion affects cellular glucose homeostasis] which results in decreased export of the compound], in A549 Cells, Extracellular Fluid (PMID 38992767)
- [sodium arsenite results in decreased cellular glucose homeostasis] which results in decreased abundance of the compound, in Neural Stem Cells, Cell Line, Tumor (PMID 29526746)
- Valproic Acid inhibits the reaction [[Colforsin affects cellular glucose homeostasis] which results in increased abundance of the compound], in Placenta, Cell Line, Tumor (PMID 38296531)
- Valproic Acid inhibits the reaction [[[Colforsin affects cellular glucose homeostasis] which results in increased glucose import] which results in increased import of the compound], in Placenta, Cell Line, Tumor (PMID 38296531)
- the compound affects cellular iron ion homeostasis, in Kidney, Cell Line (PMID 38483099)
- [the compound affects cellular iron ion homeostasis] which results in increased abundance of Iron, in Kidney, Cell Line (PMID 38483099)
- the compound results in decreased cellular iron ion homeostasis, in Eye, Retina, Endothelial Cells, Cell Line (PMID 39719253)
- Resveratrol inhibits the reaction [the compound results in decreased cellular iron ion homeostasis], in Eye, Retina, Endothelial Cells, Cell Line (PMID 39719253)
- SIRT1 protein promotes the reaction [Resveratrol inhibits the reaction [the compound results in decreased cellular iron ion homeostasis]], in Eye, Retina, Endothelial Cells, Cell Line (PMID 39719253)
- 2-(4-morpholinyl)-8-phenyl-4H-1-benzopyran-4-one inhibits the reaction [spiraeoside inhibits the reaction [the compound results in decreased cellular metabolic process]], in Myocytes, Cardiac, Cell Line, Transformed (PMID 32602595)
- [4-phenyl-5-(4-nitrocinnamoyl)-1,3,4-thiadiazolium-2-phenylamine co-treated with the compound] results in decreased cellular metabolic process, in Hep G2 Cells (PMID 34563518)
- [4-phenyl-5-(4-nitrocinnamoyl)-1,3,4-thiadiazolium-2-phenylamine co-treated with the compound] results in decreased cellular metabolic process, in Brain, Cell Line, Tumor (PMID 35420333)
- ACACB protein affects the reaction [the compound results in decreased cellular metabolic process], in Podocytes, Cells, Cultured (PMID 33957017)
- Acetylcysteine affects the reaction [[the compound deficiency affects the susceptibility to NFE2L2 protein] which affects cellular metabolic process], in MCF-7 Cells (PMID 29649567)
- [aristolochic acid I affects cellular metabolic process] which results in increased abundance of the compound, in Kidney, Cell Line (PMID 33212167)
- DDIT3 protein inhibits the reaction [ginsenoside Re inhibits the reaction [the compound results in decreased cellular metabolic process]], in Trophoblasts, Cell Line, Transformed (PMID 39798073)
- Deoxyglucose inhibits the reaction [ginsenoside Re inhibits the reaction [the compound results in decreased cellular metabolic process]], in Trophoblasts, Cell Line, Transformed (PMID 39798073)
- [Fatty Acids, Nonesterified co-treated with the compound] results in decreased cellular metabolic process, in Hep G2 Cells (PMID 39059604)
- ginsenoside Re inhibits the reaction [the compound results in decreased cellular metabolic process], in Trophoblasts, Cell Line, Transformed (PMID 39798073)
- ginsenoside Rg3 inhibits the reaction [the compound results in decreased cellular metabolic process], in Retina, Endothelial Cells (PMID 39579577)
- [the compound deficiency affects the susceptibility to NFE2L2 protein] which affects cellular metabolic process, in MCF-7 Cells (PMID 29649567)
- the compound deficiency results in decreased cellular metabolic process, in A549 Cells (PMID 35122754)
- [the compound deficiency results in increased susceptibility to Chloroquine] which results in decreased cellular metabolic process, in MCF-7 Cells (PMID 29649567)
- the compound results in decreased cellular metabolic process, in Hep G2 Cells (PMID 21031461, 36617552, 39059604)
- the compound results in decreased cellular metabolic process, in Human Umbilical Vein Endothelial Cells (PMID 31655124)
- the compound results in decreased cellular metabolic process, in Myocytes, Cardiac, Cell Line, Transformed (PMID 32602595)
- the compound results in decreased cellular metabolic process, in Podocytes, Cells, Cultured (PMID 33957017)
- the compound results in decreased cellular metabolic process, in Pancreas, Cell Line, Tumor (PMID 33992720)
- the compound results in decreased cellular metabolic process, in Retina, Microvessels, Endothelial Cells, Cells, Cultured (PMID 35607288)
- the compound results in decreased cellular metabolic process, in Hepatocytes, Cell Line, Tumor (PMID 36617552)
- the compound results in decreased cellular metabolic process, in Endothelial Progenitor Cells, Cells, Cultured (PMID 37417536)
- the compound results in decreased cellular metabolic process, in Myocytes, Cardiac, Cell Line (PMID 36928891)
- the compound results in decreased cellular metabolic process, in Hepatocytes, Cell Line (PMID 37586544)
- the compound results in decreased cellular metabolic process, in Retinal Pigment Epithelium, Cells, Cultured (PMID 38088496)
- the compound results in decreased cellular metabolic process, in Retinal Pigment Epithelium, Cell Line (PMID 38069837)
- the compound results in decreased cellular metabolic process, in Kidney Tubules, Proximal, Cell Line (PMID 38124441)
- the compound results in decreased cellular metabolic process, in Retina, Endothelial Cells (PMID 39579577)
- the compound results in decreased cellular metabolic process, in Trophoblasts, Cell Line, Transformed (PMID 39798073)
- the compound results in increased cellular metabolic process, in Mesangial Cells, Cells, Cultured (PMID 38156429)
- the compound results in increased cellular metabolic process, in Blood Vessels, Myocytes, Smooth Muscle (PMID 33283391)
- the compound results in increased cellular metabolic process, in Breast, Cell Line, Tumor (PMID 39613055)
- Glutathione affects the reaction [[the compound deficiency affects the susceptibility to NFE2L2 protein] which affects cellular metabolic process], in MCF-7 Cells (PMID 29649567)
- HAGLR protein inhibits the reaction [MIR106B inhibits the reaction [the compound results in decreased cellular metabolic process]], in Retinal Pigment Epithelium, Cells, Cultured (PMID 38088496)
- HAGLR protein promotes the reaction [the compound results in decreased cellular metabolic process], in Retinal Pigment Epithelium, Cells, Cultured (PMID 38088496)
- jujuboside A inhibits the reaction [[Fatty Acids, Nonesterified co-treated with the compound] results in decreased cellular metabolic process], in Hep G2 Cells (PMID 39059604)
- Liraglutide inhibits the reaction [[Pyruvaldehyde affects cellular metabolic process] which results in increased abundance of the compound], in Neural Stem Cells, Cell Line, Tumor (PMID 35985417)
- MIR106B inhibits the reaction [the compound results in decreased cellular metabolic process], in Retinal Pigment Epithelium, Cells, Cultured (PMID 38088496)
- MIR1231 inhibits the reaction [the compound results in increased cellular metabolic process], in Mesangial Cells, Cells, Cultured (PMID 38156429)
- MIR142 affects the reaction [TAOK1 mRNA alternative form affects the reaction [the compound results in decreased cellular metabolic process]], in Kidney Tubules, Proximal, Cell Line (PMID 38124441)
- MIR142 inhibits the reaction [the compound results in decreased cellular metabolic process], in Kidney Tubules, Proximal, Cell Line (PMID 38124441)
- MIR217 mRNA inhibits the reaction [the compound results in increased cellular metabolic process], in Blood Vessels, Myocytes, Smooth Muscle (PMID 33283391)
- N-(oxo-5,6-dihydrophenanthridin-2-yl)-N,N-dimethylacetamide hydrochloride inhibits the reaction [the compound results in decreased cellular metabolic process], in Hep G2 Cells (PMID 21031461)
- [Palmitic Acid results in decreased cellular metabolic process] which results in decreased metabolism of the compound, in Granulosa Cells, Cell Line, Tumor (PMID 40023272)
- polyethylene glycol loxenatide inhibits the reaction [the compound results in decreased cellular metabolic process], in Endothelial Progenitor Cells, Cells, Cultured (PMID 37417536)
- [Pyruvaldehyde affects cellular metabolic process] which results in increased abundance of the compound, in Neural Stem Cells, Cell Line, Tumor (PMID 35985417)
- Resveratrol inhibits the reaction [the compound results in increased cellular metabolic process], in Mesangial Cells, Cells, Cultured (PMID 38156429)

Compound: Glucose (MeSH D005947)
